RHEA:82595: 3-hydroxy-4-methoxybenzoate + AH2 + O2 = 3,4-dihydroxybenzoate + formaldehyde + A + H2O

Left side:
- 3-hydroxy-4-methoxybenzoate: CHEBI:63797; formula C8H7O4, charge -1; SMILES COc1ccc(C(=O)[O-])cc1O
- AH2 [hydrogen donor]: CHEBI:17499; formula H2R, charge 0; SMILES [H]*[H]
- O2 [dioxygen]: CHEBI:15379; formula O2, charge 0; SMILES O=O
Right side:
- 3,4-dihydroxybenzoate: CHEBI:36241; formula C7H5O4, charge -1; SMILES O=C([O-])c1ccc(O)c(O)c1
- formaldehyde: CHEBI:16842; formula CH2O, charge 0; SMILES C=O
- A [hydrogen acceptor]: CHEBI:13193; formula R, charge 0; SMILES *
- H2O [water]: CHEBI:15377; formula H2O, charge 0; SMILES O
Reaction SMILES (left to right): COC1=C(O)C=C(C(=O)[O-])C=C1.[H]*[H].O=O>>O=C([O-])C1=CC(O)=C(O)C=C1.[H]C([H])=O.*.[H]O[H]
Status: approved, chemically balanced.

Enzymes curated in Swiss-Prot (1 proteins, 1 organisms):
- Rhodococcus jostii (strain RHA1): pbdA, 4-methoxybenzoate O-demethylase PbdA (Q0SCI3; experimental; PMID:39307304)

Literature: PMID:39307304
